A compound

[Properties]
Formula: C19H24O3
Exact mass: 300.1725
Mol weight: 300.39

[Reactions]
this compound + Reduced FMN + Oxygen <=> 3,4-Dihydroxy-9,10-secoandrosta-1,3,5(10)-triene-9,17-dione + FMN + H2O (R09819, EC 1.14.14.12)
9alpha-Hydroxyandrosta-1,4-diene-3,17-dione <=> this compound (R09885)

[Pathways]
Steroid degradation (map00984)
Metabolic pathways (map01100)
Microbial metabolism in diverse environments (map01120)

This compound is 3-Hydroxy-9,10-secoandrosta-1,3,5(10)-triene-9,17-dione.
KEGG compound C19944
Also called: Secophenol

[Cross-references]
CAS: 2394-69-6
PubChem: 135626410
ChEBI: 182415
